# nhaR regulon

Organism: Escherichia coli str. K-12 substr. MG1655
Source: Abasy Atlas

Activated targets (7):
- osmC (b1482), osmotically inducible peroxidase OsmC: strong evidence
- nhaR (b0020), NhaR transcriptional activator: strong evidence
- pgaA (b1024), partially N-deacetylated poly-β-1,6-N-acetyl-D-glucosamine outer membrane porin: strong evidence
- pgaB (b1023), poly-β-1,6-N-acetyl-D-glucosamine N-deacetylase: strong evidence
- pgaC (b1022), poly-β-1,6-N-acetyl-D-glucosamine synthase - PgaC subunit: strong evidence
- pgaD (b1021), poly-β-1,6-N-acetyl-D-glucosamine synthase - PgaD subunit: strong evidence
- nhaA (b0019), NhaA: strong evidence

Regulator gene: b0020, DNA-binding transcriptional activator NhaR
